Ortholog: spore germination protein
KEGG ortholog K06308
Symbol: yfkR

[Functional classification]
  KEGG Orthology (KO) > Not Included in Pathway or Brite > Unclassified: signaling and cellular processes > Cell growth

[Genes in model organisms]
  Bacillus subtilis subsp. subtilis 168: yfkR

[References]
  Paidhungat M and Setlow P. Role of ger proteins in nutrient and nonnutrient triggering of spore germination in Bacillus subtilis. J Bacteriol 182:2513-9 (2000) doi:10.1128/JB.182.9.2513-2519.2000
